MUC5AC: innate immunity interactions
Curated in InnateDB. Organism: Homo sapiens.

- ARG2 interacts with MUC5AC (physical association). anti bait coimmunoprecipitation, epithelial cell of lung, lung adenocarcinoma cell line, PMID 22403803
- GLI1 interacts with MUC5AC (physical association; MUC5AC dna). chromatin immunoprecipitation assay, epithelial cell, colorectal adenocarcinoma cell line, PMID 25166306